The Pyrimidine Nucleoside-treated Membranes (PNtM) Family (TC 1.D.266)
============================================================

Transporter Classification Database family. Class 1: Channels/Pores; subclass 1.D: Non-Ribosomally Synthesized Channels.

The Pyrimidine Nucleoside-treated Membrane (PNtM) Family Nucleoside derivatives disorder membrane lipids depending on the types of nucleoside bases and membrane-forming lipids (Ostroumova et al. 2024). The 5'-norcarbocyclic uracil derivatives were found to be ineffective, while N4-alkylcytidines showed the most pronounced effects, significantly decreasing the dipalmitoylphosphocholine melting temperature and cooperativity of phase transition. The elongation of hydrophobic acyl radicals potentiated the disordering action of N4-alkylcytidines, while an increase in hydrophilicity due to replacing deoxyribose with ribose inhibited this effect. The ability of compounds to form transmembrane pores revealed that 5-alkyluridines produced single, ion-permeable pores in phosphatidylglycerol membranes, and that methoxy-mycolic acid and trehalose monooleate potentiated the pore-forming activity of alkyloxymethyldeoxyuridines. The results obtained open up perspectives for the development of highly selective anti-tuberculosis agents, which may be characterized by a low risk of developing drug resistance due to the direct action on the membranes of the pathogen (Ostroumova et al. 2024) .